A biochemical reaction

[Equation]
N-Acyl-D-glucosamine <=> N-Acyl-D-mannosamine

[Compounds]
  N-Acyl-D-mannosamine (C00625, C7H12NO6R)
  N-Acyl-D-glucosamine (C03000, C7H12NO6R)

[Substrate-product pairs]
  N-Acyl-D-mannosamine / N-Acyl-D-glucosamine (RC00290)

The reaction described above: N-acyl-D-glucosamine 2-epimerase
KEGG reaction R02652

[Enzymes]
  N-acylglucosamine 2-epimerase (EC 5.1.3.8)

[Cross-references]
  RHEA: 19036
